Aminodeoxychorismate lyase (ABZ2, YMR289W, UniProt Q03266); also called 4-amino-4-deoxychorismate lyase, ADC lyase, ADCL

Organism: Saccharomyces cerevisiae S288C
EC: 4.1.3.38
Location: Cytoplasm
General function: Involved in catalytic activity
Specific function: Converts 4-amino-4-deoxychorismate into 4-aminobenzoate (PABA) and pyruvate

Reactions:
4-amino-4-deoxychorismate => 4-Aminobenzoic acid + hydron + Pyruvic acid
4-amino-4-deoxychorismic acid => Pyruvic acid + hydron + 4-Aminobenzoic acid

Pathways:
tetrahydrofolate biosynthesis (PW002417); Folate biosynthesis (ec00790)

Metabolites:
Pyruvic acid; 4-amino-4-deoxychorismic acid; 4-Aminobenzoic acid; hydron; 4-amino-4-deoxychorismate

Gene Ontology:
Function: catalytic activity
Process: metabolic process

References:
PMID 9169872, PMID 14562095, PMID 14562106